MNXR114587: UDP-D-xylose:paromamine alpha-D-xylosyltransferase

Reaction: UDP (MNXM1102128) + 4 H(+) (MNXM1) + Gentamicin A2 (MNXM54873) = paromamine (MNXM12586) + UDP-alpha-D-xylose (MNXM1363954)
Mass and charge balanced.
EC numbers: 2.4.2; 2.4.2.-

The same reaction in each source database:
- KEGG R11289 (UDP-D-xylose:paromamine alpha-D-xylosyltransferase): UDP-D-xylose + Paromamine <=> UDP + Gentamicin A2
- MetaCyc RXN-13232 (gentamycin A2 synthase): paromamine + UDP-alpha-D-xylose => gentamicin A2 + UDP + H+
- ModelSEED rxn23486 (paromamine D-xylosyltransferase; RXN-13232.c; gentamycin A2 synthase): UDP-xylose + Paromamine = UDP + Gentamicin A2
